Organism: Pseudomonas aeruginosa PAO1
Location: Cytoplasmic
General function: metabolic process
Specific function: catalytic activity

Gene Ontology
Function: catalytic activity
Process: metabolic process

Protein: hypothetical protein (PA4918)